Organism: Pseudomonas aeruginosa PAO1
Source: PAMDB

Reactions of these enzymes among the pathway's metabolites
1. Fructose 6-phosphate + Phosphate => Fructose 1,6-bisphosphate + Water; enzyme: Fructose-1,6-bisphosphatase class 1 (fbp)
2. D-Ribose-5-phosphate <=> D-Ribulose 5-phosphate; enzyme: Ribose-5-phosphate isomerase A (rpiA)
3. D-Ribulose 5-phosphate <=> Xylulose 5-phosphate; enzyme: Ribulose-phosphate 3-epimerase (rpe)
4. Xylulose 5-phosphate + D-Ribose-5-phosphate <=> D-Sedoheptulose 7-phosphate + D-Glyceraldehyde 3-phosphate; enzyme: Transketolase 1 (tktA)

Proteins
6-phosphogluconolactonase (pgl, PA3182); Fructose-1,6-bisphosphatase class 1 (fbp, PA5110); Galactitol-specific phosphotransferase enzyme IIA component (gatA, PA4483); Galactitol-specific phosphotransferase enzyme IIB component (gatB, PA4484); Glucose-6-phosphate 1-dehydrogenase (zwf, PA3183); Glucose-6-phosphate isomerase (pgi, PA4732); Glyoxylate/hydroxypyruvate reductase B (ghrB, PA2263); PTS system N-acetylglucosamine-specific EIICBA component (nagE, PA3761); PTS system fructose-specific EIIBC component (fruA, PA3560); Phosphoglucomutase (pgm, PA5131); Phosphogluconate dehydratase (edd, PA3194); Quinoprotein glucose dehydrogenase (gcd, PA2290); Ribokinase (rbsK, PA1950); Ribose-5-phosphate isomerase A (rpiA, PA0330); Ribose-phosphate pyrophosphokinase (prs, PA4670); Ribulose-phosphate 3-epimerase (rpe, PA0607); Transaldolase B (talB, PA2796); Transketolase 1 (tktA, PA0548)

Metabolites
2-Dehydro-D-gluconate; 2-Keto-3-deoxy-6-phosphogluconic acid; 2-Phospho-D-glyceric acid; 6-Phosphogluconic acid; 6-Phosphonoglucono-D-lactone; ADP; Acetaldehyde; Adenosine monophosphate; Adenosine triphosphate; Carbon dioxide; D-Erythrose 4-phosphate; D-Glucose; D-Glyceraldehyde 3-phosphate; D-Ribose-5-phosphate; D-Ribulose 5-phosphate; D-Sedoheptulose 7-phosphate; Deoxyribose; Deoxyribose 5-phosphate; Dihydroxyacetone phosphate; Fructose 1,6-bisphosphate; Fructose 6-phosphate; Gluconic acid; Gluconolactone; Glucose 1-phosphate; Glucose 6-phosphate; Glyceric acid; Glycolate; Glyoxylic acid; Hydrogen ion; NADP; NADPH; Phosphate; Phosphoribosyl pyrophosphate; Pyruvic acid; Ribose; Ribose 1,5-bisphosphate; Ribose-1-phosphate; Ubiquinol-8; Ubiquinone-1; Water; Xylulose 5-phosphate; b-D-Glucose; beta-D-Fructose 1,6-bisphosphate; beta-D-Fructose 6-phosphate; beta-D-Glucose 6-phosphate

Pathway: Pentose phosphate pathway (pae00030)